MNXR132413: thermolysin

Reaction: Phe-Ala (MNXM1367144) + Benzyloxycarbonyl-Phe (MNXM162525) = Benzyloxycarbonyl-Phe-Phe-Ala (MNXM167233) + H2O (WATER)
Not balanced or not checked.
Compounds:
- Phe-Ala (MNXM1367144; chebi:73630), C12H16N2O3, charge 0, SMILES C[C@H](NC(=O)[C@@H](N)CC1=CC=CC=C1)C(=O)O
- Benzyloxycarbonyl-Phe (MNXM162525; sabiorkM:29323)
- Benzyloxycarbonyl-Phe-Phe-Ala (MNXM167233; sabiorkM:29554)
- H2O (WATER; mnx:WATER), H2O, charge 0, SMILES [H]O[H]
EC numbers: 3.4.24.27 (thermolysin)

The same reaction in each source database:
- SABIO-RK 13870: H2O + Benzyloxycarbonyl-Phe-Phe-Ala = Benzyloxycarbonyl-Phe + Phe-Ala
